Organism: Homo sapiens
Source: HumanCyc (gene list; steps from MetaCyc)

Steps:
1. (R)-pantothenate + ATP => H+ + (R)-4'-phosphopantothenate + ADP (EC 2.7.1.33)
   enzyme: pantothenate kinase, encoded by PANK3, PANK2, PANK4, PANK1
2. (R)-4'-phosphopantothenate + L-cysteine + ATP => H+ + (R)-4'-phosphopantothenoyl-L-cysteine + diphosphate + AMP (EC 6.3.2.51)
   enzyme: phosphopantothenate--cysteine ligase (ATP), encoded by PPCS
3. H+ + R-4'-phosphopantothenoyl-L-cysteine => CO2 + 4'-phosphopantetheine (EC 4.1.1.36)
   enzyme: Phosphopantothenoylcysteine decarboxylase, encoded by PPCDC
4. H+ + 4'-phosphopantetheine + ATP => diphosphate + dephospho-CoA (EC 2.7.7.3)
   enzyme: Dephospho-CoA kinase, encoded by COASY
5. ATP + dephospho-CoA => ADP + H+ + coenzyme A (EC 2.7.1.24)
   enzyme: Dephospho-CoA kinase, encoded by COASY; evidence: computational

Genes (7): PANK3, PANK2, PANK4, PANK1, PPCS, PPCDC, COASY

Pathway name: superpathway of coenzyme A biosynthesis III (mammals)

Identifier: COA-PWY-1
Synonyms: CoA biosynthesis
Pathway class: Coenzyme A Biosynthesis
Sub-pathways: coenzyme A biosynthesis II (eukaryotic)
Expected taxonomic range: Mammalia
Key reactions: phosphopantothenate--cysteine ligase (ATP); phosphopantothenate--cysteine ligase (ATP)
